Organism: Homo sapiens
Source: DisGeNet, disease

Members (3):
1. POMC, PPARG, USP8

Category: Inappropriate ACTH Secretion Syndrome